EC 1.1.1.329: 2-deoxy-scyllo-inosamine dehydrogenase

Class: Oxidoreductases (EC 1.-.-.-) > Acting on the CH-OH group of donors (EC 1.1.-.-) > With NAD(+) or NADP(+) as acceptor (EC 1.1.1.-)
Reaction catalysed:
- 2-deoxy-scyllo-inosamine + NADP(+) = 3-amino-2,3-dideoxy-scyllo-inosose + NADPH + H(+)
- 2-deoxy-scyllo-inosamine + NAD(+) = 3-amino-2,3-dideoxy-scyllo-inosose + NADH + H(+)
Rhea reactions: 2-deoxy-scyllo-inosamine + NADP(+) = 3-amino-2,3-dideoxy-scyllo-inosose + NADPH + H(+) (RHEA:33879); 2-deoxy-scyllo-inosamine + NAD(+) = 3-amino-2,3-dideoxy-scyllo-inosose + NADH + H(+) (RHEA:33883)
Comments:
- Involved in the biosynthetic pathways of several clinically important aminocyclitol antibiotics, including kanamycin, neomycin and ribostamycin. cf. EC 1.1.99.38.
Cofactors recorded on its proteins: Zn(2+) (7)
Pathways recorded on its proteins:
- Metabolic intermediate biosynthesis; 2-deoxystreptamine biosynthesis; 2-deoxystreptamine from D-glucose 6-phosphate (7)
- Antibiotic biosynthesis; gentamicin biosynthesis (1)
- Antibiotic biosynthesis; paromomycin biosynthesis (1)
- Antibiotic biosynthesis; neomycin biosynthesis (1)
- Antibiotic biosynthesis; kanamycin biosynthesis (1)
- Antibiotic biosynthesis; lividomycin biosynthesis (1)
- Antibiotic biosynthesis; ribostamycin biosynthesis (1)
- Antibiotic biosynthesis; tobramycin biosynthesis (1)

Swiss-Prot proteins (7 in 7 organisms):
- Micromonospora echinospora (Micromonospora purpurea): gacH (Q70KF0)
- Streptoalloteichus tenebrarius (strain ATCC 17920 / DSM 40477 / JCM 4838 / CBS 697.72 / NBRC 16177 / NCIMB 11028 / NRRL B-12390 / A12253. 1 / ISP 5477) (Streptomyces tenebrarius): tobE (Q2MF22)
- Streptomyces fradiae (Streptomyces roseoflavus): neoA (Q53U21)
- Streptomyces kanamyceticus: kanE (Q6L743)
- Streptomyces lividus: livE (Q2MF72)
- Streptomyces paromomycinus (Streptomyces rimosus subsp. paromomycinus): parE (Q2MFP3)
- Streptomyces ribosidificus: rbmC (Q4R0W1)
